MNXR163658: abieta-7,13-dien-18-ol,[reduced NADPH---hemoprotein reductase]:oxygen oxidoreductase (18-hydroxylating)

Reaction: 2 [Reduced NADPH---hemoprotein reductase] (MNXM728239) + abieta-7,13-dien-18-ol (MNXM731892) + 2 O2 (MNXM735438) = 2 [Oxidized NADPH---hemoprotein reductase] (MNXM729103) + abieta-7,13-dien-18-oate (MNXM733987) + 3 H2O (WATER)
Not balanced or not checked.
Compounds:
- [Reduced NADPH---hemoprotein reductase] (MNXM728239; keggC:C03024)
- abieta-7,13-dien-18-ol (MNXM731892; chebi:29510), C20H32O, charge 0, SMILES CC(C)C1=CC2=CC[C@H]3[C@](C)(CO)CCC[C@]3(C)[C@H]2CC1
- O2 (MNXM735438; chebi:15379), O2, charge 0, SMILES O=O
- [Oxidized NADPH---hemoprotein reductase] (MNXM729103; keggC:C03161)
- abieta-7,13-dien-18-oate (MNXM733987; chebi:35680), C20H29O2, charge -1, SMILES CC(C)C1=CC2=CC[C@@H]3[C@](C)(CCC[C@@]3(C)C(=O)[O-])[C@H]2CC1
- H2O (WATER; mnx:WATER), H2O, charge 0, SMILES [H]O[H]
EC numbers: 1.14.14.145 (abieta-7,13-dien-18-ol hydroxylase)

The same reaction in each source database:
- KEGG R12122 (abieta-7,13-dien-18-ol,[reduced NADPH---hemoprotein reductase]:oxygen oxidoreductase (18-hydroxylating)): Abietinol + 2 [Reduced NADPH---hemoprotein reductase] + 2 Oxygen <=> Abietate + 2 [Oxidized NADPH---hemoprotein reductase] + 3 H2O
